Threonine--tRNA ligase, mitochondrial (TARS2, UniProt Q9BW92)

Organism: Homo sapiens
EC: 6.1.1.3
Copies in the complex: 2

Reactions catalysed
Adenosine triphosphate + L-Threonine + tRNA(Thr) => Adenosine monophosphate + Pyrophosphate + L-Threonyl-tRNA(Thr)